Organism: Drosophila melanogaster (Fruit fly)

Sub-pathway: (R)-mevalonate from acetyl-CoA
Step 3 of 3: 3-hydroxy-3-methylglutaryl-coenzyme A reductase, gene Hmgcr, UniProt P14773, EC 1.1.1.34
  (R)-mevalonate + 2 NADP(+) + CoA = (3S)-3-hydroxy-3-methylglutaryl-CoA + 2 NADPH + 2 H(+) [RHEA:15989]
  Regulation: The activity of HMG-CoA-reductase is suppressed by exogenous mevalonate.
  Location: Endoplasmic reticulum membrane; Multi-pass membrane protein

Pathway: (R)-mevalonate biosynthesis (metabolic intermediate biosynthesis) in Drosophila melanogaster (Fruit fly).
